Equation: L-threonylcarbamoyladenylate + adenosine(37) in tRNA = N(6)-L-threonylcarbamoyladenosine(37) in tRNA + AMP + H(+)
Participants:
- L-threonylcarbamoyladenylate [L-threonylcarbamoyladenylate(2−)]: CHEBI:73682; formula C15H19N6O11P, charge -2; SMILES C[C@@H](O)[C@H](NC(=O)OP(=O)([O-])OC[C@H]1O[C@@H](n2cnc3c(N)ncnc32)[C@H](O)[C@@H]1O)C(=O)[O-]
- adenosine(37) in tRNA: GENERIC:10162; reactive part AMP residue (CHEBI:74411, position 37)
- N(6)-L-threonylcarbamoyladenosine(37) in tRNA: GENERIC:10163; reactive part N(6)-L-threonylcarbamoyladenosine 5'-phosphate residue (CHEBI:74418, position 37)
- AMP [adenosine 5'-monophosphate(2−)]: CHEBI:456215; formula C10H12N5O7P, charge -2; SMILES Nc1ncnc2c1ncn2[C@@H]1O[C@H](COP(=O)([O-])[O-])[C@@H](O)[C@H]1O
- H(+) [hydron]: CHEBI:15378; formula H, charge 1; SMILES [H+]
Reaction SMILES (left to right): C[C@@H](O)[C@H](NC(=O)OP(=O)([O-])OC[C@H]1O[C@@H](N2C=NC3=C2N=CN=C3N)[C@H](O)[C@@H]1O)C(=O)[O-].*O[C@H]1[C@@H](O)[C@H](N2C=NC3=C2N=CN=C3N)O[C@@H]1COP(*)(=O)[O-]>>*O[C@H]1[C@@H](O)[C@H](N2C=NC3=C2N=CN=C3NC(=O)N[C@H](C(=O)[O-])[C@@H](C)O)O[C@@H]1COP(*)(=O)[O-].NC1=NC=NC2=C1N=CN2[C@@H]1O[C@H](COP(=O)([O-])[O-])[C@@H](O)[C@H]1O.[H+]
Status: approved, chemically balanced.

Enzymes curated in Swiss-Prot (772 proteins, 765 organisms):
- Escherichia coli (strain K12): tsaD (P05852; experimental; PMID:22378793)
- Pyrococcus abyssi (strain GE5 / Orsay): kae1 (Q9UXT7; experimental; PMID:23258706)
- Saccharomyces cerevisiae (strain ATCC 204508 / S288c) (Baker's yeast): KAE1 (P36132; by sequence model); QRI7 (P43122; experimental; PMID:23620299)
- Acaryochloris marina (strain MBIC 11017): tsaD (B0C7S8; by sequence model)
- Acetivibrio thermocellus (strain ATCC 27405 / DSM 1237 / JCM 9322 / NBRC 103400 / NCIMB 10682 / NRRL B-4536 / VPI 7372) (Clostridium thermocellum): tsaD (A3DJ13; by sequence model)
- Acholeplasma laidlawii (strain PG-8A): tsaD (A9NHW6; by sequence model)
- Acidothermus cellulolyticus (strain ATCC 43068 / DSM 8971 / 11B): tsaD (A0LRS4; by sequence model)
- Acidovorax sp. (strain JS42): tsaD (A1W9P4; by sequence model)
- Acinetobacter baumannii (strain AB0057): tsaD (B7I2K6; by sequence model)
- Acinetobacter baumannii (strain AB307-0294): tsaD (B7H0A7; by sequence model)
- Acinetobacter baumannii (strain ACICU): tsaD (B2HUS7; by sequence model)
- Acinetobacter baumannii (strain AYE): tsaD (B0V811; by sequence model)
- Acinetobacter baumannii (strain SDF): tsaD (B0VKC7; by sequence model)
- Acinetobacter baylyi (strain ATCC 33305 / BD413 / ADP1): tsaD (Q6FCK9; by sequence model)
- Actinobacillus pleuropneumoniae serotype 3 (strain JL03): tsaD (B0BQ60; by sequence model)
- Actinobacillus pleuropneumoniae serotype 5b (strain L20): tsaD (A3N1C4; by sequence model)
- Actinobacillus pleuropneumoniae serotype 7 (strain AP76): tsaD (B3GY07; by sequence model)
- Actinobacillus succinogenes (strain ATCC 55618 / DSM 22257 / CCUG 43843 / 130Z): tsaD (A6VQW2; by sequence model)
- Aeromonas hydrophila subsp. hydrophila (strain ATCC 7966 / DSM 30187 / BCRC 13018 / CCUG 14551 / JCM 1027 / KCTC 2358 / NCIMB 9240 / NCTC 8049): tsaD (A0KGI3; by sequence model)
- Aeromonas salmonicida (strain A449): tsaD (A4SRB1; by sequence model)
- Aeropyrum pernix (strain ATCC 700893 / DSM 11879 / JCM 9820 / NBRC 100138 / K1): kae1 (Q9YCX7; by sequence model)
- Afipia carboxidovorans (strain ATCC 49405 / DSM 1227 / KCTC 32145 / OM5) (Oligotropha carboxidovorans): tsaD (B6JAE9; by sequence model)
- Agrobacterium fabrum (strain C58 / ATCC 33970) (Agrobacterium tumefaciens (strain C58)): tsaD (Q8UC47; by sequence model)
- Albidiferax ferrireducens (strain ATCC BAA-621 / DSM 15236 / T118) (Rhodoferax ferrireducens): tsaD (Q21WR0; by sequence model)
- Alcanivorax borkumensis (strain ATCC 700651 / DSM 11573 / NCIMB 13689 / SK2): tsaD (Q0VMU1; by sequence model)
- Aliarcobacter butzleri (strain RM4018) (Arcobacter butzleri): tsaD (A8ER74; by sequence model)
- Aliivibrio fischeri (strain MJ11) (Vibrio fischeri): tsaD (B5FB82; by sequence model)
- Aliivibrio salmonicida (strain LFI1238) (Vibrio salmonicida (strain LFI1238)): tsaD (B6EM15; by sequence model)
- Alkalilimnicola ehrlichii (strain ATCC BAA-1101 / DSM 17681 / MLHE-1): tsaD (Q0A5M7; by sequence model)
- Alteromonas mediterranea (strain DSM 17117 / CIP 110805 / LMG 28347 / Deep ecotype): tsaD (B4RY33; by sequence model)
- Anaeromyxobacter dehalogenans (strain 2CP-C): tsaD (Q2IFU7; by sequence model)
- Anaeromyxobacter dehalogenans (strain ATCC BAA-258 / DSM 21875 / 2CP-1): tsaD (B8J7H2; by sequence model)
- Anaeromyxobacter sp. (strain Fw109-5): tsaD (A7HGZ6; by sequence model)
- Anaplasma marginale (strain St. Maries): tsaD (Q5PAV6; by sequence model)
- Anaplasma phagocytophilum (strain HZ): tsaD (Q2GK88; by sequence model)
- Anoxybacillus flavithermus (strain DSM 21510 / WK1): tsaD (B7GFQ4; by sequence model)
- Aquifex aeolicus (strain VF5): tsaD (O66986; by sequence model)
- Arabidopsis thaliana (Mouse-ear cress): GCP1 (O22145; by sequence model)
- Archaeoglobus fulgidus (strain ATCC 49558 / DSM 4304 / JCM 9628 / NBRC 100126 / VC-16): kae1 (O29153; by sequence model)
- Aromatoleum aromaticum (strain DSM 19018 / LMG 30748 / EbN1) (Azoarcus sp. (strain EbN1)): tsaD (Q5P261; by sequence model)
- Arthrobacter sp. (strain FB24): tsaD (A0JZ01; by sequence model)
- Aspergillus clavatus (strain ATCC 1007 / CBS 513.65 / DSM 816 / NCTC 3887 / NRRL 1 / QM 1276 / 107): kae1 (A1CM94; by sequence model)
- Aspergillus fumigatus (strain ATCC MYA-4609 / CBS 101355 / FGSC A1100 / Af293) (Neosartorya fumigata): kae1 (Q4WDE9; by sequence model)
- Aspergillus nidulans (strain FGSC A4 / ATCC 38163 / CBS 112.46 / NRRL 194 / M139) (Emericella nidulans): kae1 (Q5AYR1; by sequence model)
- Aspergillus oryzae (strain ATCC 42149 / RIB 40) (Yellow koji mold): kae1 (Q2U9B5; by sequence model)
- Aspergillus terreus (strain NIH 2624 / FGSC A1156): kae1 (Q0CH39; by sequence model)
- Aster yellows witches'-broom phytoplasma (strain AYWB): tsaD (Q2NJM5)
- Azoarcus olearius: tsaD (A1KAI4; by sequence model)
- Azotobacter vinelandii (strain DJ / ATCC BAA-1303): tsaD (C1DIY3; by sequence model)
- Bacillus anthracis: tsaD (Q6I4E9; by sequence model)
- Bacillus cereus (strain ATCC 10987 / NRS 248): tsaD (Q73ES6; by sequence model)
- Bacillus cereus (strain ATCC 14579 / DSM 31 / CCUG 7414 / JCM 2152 / NBRC 15305 / NCIMB 9373 / NCTC 2599 / NRRL B-3711): tsaD (Q81IS8; by sequence model)
- Bacillus cereus (strain ZK / E33L): tsaD (Q63GW2; by sequence model)
- Bacillus licheniformis (strain ATCC 14580 / DSM 13 / JCM 2505 / CCUG 7422 / NBRC 12200 / NCIMB 9375 / NCTC 10341 / NRRL NRS-1264 / Gibson 46): tsaD (Q65N07; by sequence model)
- Bacillus subtilis (strain 168): tsaD (O05518; by sequence model)
- Bacillus thuringiensis (strain Al Hakam): tsaD (A0R8V9; by sequence model)
- Bacillus thuringiensis subsp. konkukian (strain 97-27): tsaD (Q6HPD3; by sequence model)
- Bacteroides fragilis (strain ATCC 25285 / DSM 2151 / CCUG 4856 / JCM 11019 / LMG 10263 / NCTC 9343 / Onslow / VPI 2553 / EN-2): tsaD (Q5LCF3; by sequence model)
- Bacteroides fragilis (strain YCH46): tsaD (Q64TJ9; by sequence model)
- Bacteroides thetaiotaomicron (strain ATCC 29148 / DSM 2079 / JCM 5827 / CCUG 10774 / NCTC 10582 / VPI-5482 / E50): tsaD (Q8A997; by sequence model)
- Bartonella bacilliformis (strain ATCC 35685 / KC583 / Herrer 020/F12,63): tsaD (A1UQZ7; by sequence model)
- Bartonella henselae (strain ATCC 49882 / DSM 28221 / CCUG 30454 / Houston 1) (Rochalimaea henselae): tsaD (Q6G1R3; by sequence model)
- Bartonella quintana (strain Toulouse) (Rochalimaea quintana): tsaD (Q6FYF1; by sequence model)
- Bartonella tribocorum (strain DSM 28219 / CCUG 45778 / CIP 105476 / IBS 506): tsaD (A9IZF6; by sequence model)
- Baumannia cicadellinicola subsp. Homalodisca coagulata: tsaD (Q1LSM0; by sequence model)
- Bdellovibrio bacteriovorus (strain ATCC 15356 / DSM 50701 / NCIMB 9529 / HD100): tsaD (Q6MQ48; by sequence model)
- Bifidobacterium adolescentis (strain ATCC 15703 / DSM 20083 / NCTC 11814 / E194a): tsaD (A1A1Q5; by sequence model)
- Bifidobacterium longum (strain NCC 2705): tsaD (Q8G4D1; by sequence model)
- Blochmanniella floridana: tsaD (Q7VQQ9; by sequence model)
- Blochmanniella pennsylvanica (strain BPEN): tsaD (Q493X8; by sequence model)
- Bordetella avium (strain 197N): tsaD (Q2L002; by sequence model)
- Bordetella bronchiseptica (strain ATCC BAA-588 / NCTC 13252 / RB50) (Alcaligenes bronchisepticus): tsaD (Q7WI34; by sequence model)
- Bordetella parapertussis (strain 12822 / ATCC BAA-587 / NCTC 13253): tsaD (Q7W668; by sequence model)
- Bordetella pertussis (strain Tohama I / ATCC BAA-589 / NCTC 13251): tsaD (Q7VXN4; by sequence model)
- Bordetella petrii (strain ATCC BAA-461 / DSM 12804 / CCUG 43448 / CIP 107267 / Se-1111R): tsaD (A9IP11; by sequence model)
- Borrelia duttonii (strain Ly): tsaD (B5RMW0; by sequence model)
- Borrelia garinii subsp. bavariensis (strain ATCC BAA-2496 / DSM 23469 / PBi) (Borreliella bavariensis): tsaD (Q660A6; by sequence model)
- Borrelia hermsii (strain HS1 / DAH): tsaD (B2S1B0; by sequence model)
- Borrelia recurrentis (strain A1): tsaD (B5RQA5; by sequence model)
- Borrelia turicatae (strain 91E135): tsaD (A1R0J1; by sequence model)
- Borreliella afzelii (strain PKo) (Borrelia afzelii): tsaD (Q0SM86; by sequence model)
- Borreliella burgdorferi (strain ATCC 35210 / DSM 4680 / CIP 102532 / B31) (Borrelia burgdorferi): tsaD (O51710; by sequence model)
- Borreliella burgdorferi (strain ZS7) (Borrelia burgdorferi): tsaD (B7J0L4; by sequence model)
- Bos taurus (Bovine): OSGEP (Q0VCI1; by sequence model)
- Brachyspira hyodysenteriae (strain ATCC 49526 / WA1): tsaD (C0QY51; by sequence model)
- Bradyrhizobium diazoefficiens (strain JCM 10833 / BCRC 13528 / IAM 13628 / NBRC 14792 / USDA 110): tsaD (Q89WW1; by sequence model)
- Bradyrhizobium sp. (strain BTAi1 / ATCC BAA-1182): tsaD (A5E8T8; by sequence model)
- Bradyrhizobium sp. (strain ORS 278): tsaD (A4YK33; by sequence model)
- Brucella abortus (strain 2308): tsaD (Q2YLM4; by sequence model)
- Brucella abortus (strain S19): tsaD (B2S843; by sequence model)
- Brucella abortus biovar 1 (strain 9-941): tsaD (Q57B07; by sequence model)
- Brucella anthropi (strain ATCC 49188 / DSM 6882 / CCUG 24695 / JCM 21032 / LMG 3331 / NBRC 15819 / NCTC 12168 / Alc 37) (Ochrobactrum anthropi): tsaD (A6WXJ1; by sequence model)
- Brucella canis (strain ATCC 23365 / NCTC 10854 / RM-666): tsaD (A9M8M3; by sequence model)
- Brucella melitensis biotype 1 (strain ATCC 23456 / CCUG 17765 / NCTC 10094 / 16M): tsaD (Q8YJB1; by sequence model)
- Brucella melitensis biotype 2 (strain ATCC 23457): tsaD (C0RFD2; by sequence model)
- Brucella ovis (strain ATCC 25840 / 63/290 / NCTC 10512): tsaD (A5VSL6; by sequence model)
- Brucella suis (strain ATCC 23445 / NCTC 10510): tsaD (B0CIE0; by sequence model)
- Brucella suis biovar 1 (strain 1330): tsaD (Q8FYI5; by sequence model)
- Buchnera aphidicola subsp. Acyrthosiphon pisum (strain 5A): tsaD (B8D8L6; by sequence model)
- Buchnera aphidicola subsp. Acyrthosiphon pisum (strain APS) (Acyrthosiphon pisum symbiotic bacterium): tsaD (P57166; by sequence model)
- Buchnera aphidicola subsp. Acyrthosiphon pisum (strain Tuc7): tsaD (B8D6X0; by sequence model)
- Buchnera aphidicola subsp. Baizongia pistaciae (strain Bp): tsaD (Q89B07; by sequence model)
- Buchnera aphidicola subsp. Cinara cedri (strain Cc): tsaD (Q058D1; by sequence model)
- Buchnera aphidicola subsp. Schizaphis graminum (strain Sg): tsaD (Q8KA56; by sequence model)
- Burkholderia ambifaria (strain ATCC BAA-244 / DSM 16087 / CCUG 44356 / LMG 19182 / AMMD) (Burkholderia cepacia (strain AMMD)): tsaD (Q0BAL6; by sequence model)
- Burkholderia ambifaria (strain MC40-6): tsaD (B1Z1G4; by sequence model)
- Burkholderia cenocepacia (strain ATCC BAA-245 / DSM 16553 / LMG 16656 / NCTC 13227 / J2315 / CF5610) (Burkholderia cepacia (strain J2315)): tsaD (B4EN31; by sequence model)
- Burkholderia cenocepacia (strain HI2424): tsaD (A0AYZ2; by sequence model)
- Burkholderia lata (strain ATCC 17760 / DSM 23089 / LMG 22485 / NCIMB 9086 / R18194 / 383): tsaD (Q393P6; by sequence model)
- Burkholderia mallei (strain ATCC 23344): tsaD (Q62DT7; by sequence model)
- Burkholderia multivorans (strain ATCC 17616 / 249): tsaD (A9ANA0; by sequence model)
- Burkholderia orbicola (strain AU 1054): tsaD (Q1BLY9; by sequence model)
- Burkholderia orbicola (strain MC0-3): tsaD (B1K3S7; by sequence model)
- Burkholderia pseudomallei (strain 1106a): tsaD (A3P7W1; by sequence model)
- Burkholderia pseudomallei (strain 1710b): tsaD (Q3JKA5; by sequence model)
- Burkholderia pseudomallei (strain K96243): tsaD (Q63JF6; by sequence model)
- Burkholderia thailandensis (strain ATCC 700388 / DSM 13276 / CCUG 48851 / CIP 106301 / E264): tsaD (Q2T7N3; by sequence model)
- Burkholderia vietnamiensis (strain G4 / LMG 22486) (Burkholderia cepacia (strain R1808)): tsaD (A4JLT6; by sequence model)
- Caenorhabditis elegans: C01G10.10 (Q93170; by sequence model)
- Caldanaerobacter subterraneus subsp. tengcongensis (strain DSM 15242 / JCM 11007 / NBRC 100824 / MB4) (Thermoanaerobacter tengcongensis): tsaD (Q8RC98; by sequence model)
- Caldicellulosiruptor bescii (strain ATCC BAA-1888 / DSM 6725 / KCTC 15123 / Z-1320) (Anaerocellum thermophilum): tsaD (B9MKR8; by sequence model)
- Caldicellulosiruptor saccharolyticus (strain ATCC 43494 / DSM 8903 / Tp8T 6331): tsaD (A4XM18; by sequence model)
- Caldivirga maquilingensis (strain ATCC 700844 / DSM 13496 / JCM 10307 / IC-167): kae1 (A8MCC8; by sequence model)
- Campylobacter concisus (strain 13826): tsaD (A7ZEQ3; by sequence model)
- Campylobacter curvus (strain 525.92): tsaD (A7H0K1; by sequence model)
- Campylobacter fetus subsp. fetus (strain 82-40): tsaD (A0RMI6; by sequence model)
- Campylobacter hominis (strain ATCC BAA-381 / DSM 21671 / CCUG 45161 / LMG 19568 / NCTC 13146 / CH001A): tsaD (A7HZP2; by sequence model)
- Campylobacter jejuni (strain RM1221): tsaD (Q5HT67; by sequence model)
- Campylobacter jejuni subsp. doylei (strain ATCC BAA-1458 / RM4099 / 269.97): tsaD (A7H245; by sequence model)
- Campylobacter jejuni subsp. jejuni serotype O:2 (strain ATCC 700819 / NCTC 11168): tsaD (Q0P8R5; by sequence model)
- Campylobacter jejuni subsp. jejuni serotype O:23/36 (strain 81-176): tsaD (A1W0W0; by sequence model)
- Campylobacter jejuni subsp. jejuni serotype O:6 (strain 81116 / NCTC 11828): tsaD (A8FN22; by sequence model)
- Candida albicans (strain SC5314 / ATCC MYA-2876) (Yeast): KAE1 (Q5A6A4; by sequence model)
- Candida glabrata (strain ATCC 2001 / BCRC 20586 / JCM 3761 / NBRC 0622 / NRRL Y-65 / CBS 138) (Yeast) (Nakaseomyces glabratus): KAE1 (Q6FLI1; by sequence model)
- Carboxydothermus hydrogenoformans (strain ATCC BAA-161 / DSM 6008 / Z-2901): tsaD (Q3AE55; by sequence model)
- Caulobacter vibrioides (strain ATCC 19089 / CIP 103742 / CB 15) (Caulobacter crescentus): tsaD (Q9ABZ9; by sequence model)
- Cellvibrio japonicus (strain Ueda107) (Pseudomonas fluorescens subsp. cellulosa): tsaD (B3PKA5; by sequence model)
- Cereibacter sphaeroides (strain ATCC 17023 / DSM 158 / JCM 6121 / CCUG 31486 / LMG 2827 / NBRC 12203 / NCIMB 8253 / ATH 2.4.1.) (Rhodobacter sphaeroides): tsaD (Q3J6D2; by sequence model)
- Cereibacter sphaeroides (strain ATCC 17025 / ATH 2.4.3) (Rhodobacter sphaeroides): tsaD (A4WWN6; by sequence model)
- Cereibacter sphaeroides (strain ATCC 17029 / ATH 2.4.9) (Rhodobacter sphaeroides): tsaD (A3PG14; by sequence model)
- Cereibacter sphaeroides (strain KD131 / KCTC 12085) (Rhodobacter sphaeroides): tsaD (B9KRE8; by sequence model)
- Chaetomium globosum (strain ATCC 6205 / CBS 148.51 / DSM 1962 / NBRC 6347 / NRRL 1970) (Soil fungus): KAE1 (Q2GXN6; by sequence model)
- Chelativorans sp. (strain BNC1): tsaD (Q11DF0; by sequence model)
- Chlamydia abortus (strain DSM 27085 / S26/3) (Chlamydophila abortus): tsaD (Q5L5V3; by sequence model)
- Chlamydia caviae (strain ATCC VR-813 / DSM 19441 / 03DC25 / GPIC) (Chlamydophila caviae): tsaD (Q822Y4; by sequence model)
- Chlamydia felis (strain Fe/C-56) (Chlamydophila felis): tsaD (Q254Q0; by sequence model)
- Chlamydia muridarum (strain MoPn / Nigg): tsaD (Q9PKJ5; by sequence model)
- Chlamydia pneumoniae (Chlamydophila pneumoniae): tsaD (Q9Z8Z0; by sequence model)
- Chlamydia trachomatis serovar A (strain ATCC VR-571B / DSM 19440 / HAR-13): tsaD (Q3KMG5; by sequence model)
- Chlamydia trachomatis serovar D (strain ATCC VR-885 / DSM 19411 / UW-3/Cx): tsaD (O84200; by sequence model)
- Chlamydia trachomatis serovar L2 (strain ATCC VR-902B / DSM 19102 / 434/Bu): tsaD (B0B9U7; by sequence model)
- Chlamydia trachomatis serovar L2b (strain UCH-1/proctitis): tsaD (B0BBH7; by sequence model)
- Chlorobaculum parvum (strain DSM 263 / NCIMB 8327) (Chlorobium vibrioforme subsp. thiosulfatophilum): tsaD (B3QLC5; by sequence model)
- Chlorobaculum tepidum (strain ATCC 49652 / DSM 12025 / NBRC 103806 / TLS) (Chlorobium tepidum): tsaD (Q8KGA4; by sequence model)
- Chlorobium chlorochromatii (strain CaD3): tsaD (Q3ANQ6; by sequence model)
- Chlorobium limicola (strain DSM 245 / NBRC 103803 / 6330): tsaD (B3EHF8; by sequence model)
- Chlorobium luteolum (strain DSM 273 / BCRC 81028 / 2530) (Pelodictyon luteolum): tsaD (Q3B6I3; by sequence model)
- Chlorobium phaeobacteroides (strain BS1): tsaD (B3EPA8; by sequence model)
- Chlorobium phaeobacteroides (strain DSM 266 / SMG 266 / 2430): tsaD (A1BJ68; by sequence model)
- Chlorobium phaeovibrioides (strain DSM 265 / 1930) (Prosthecochloris vibrioformis (strain DSM 265)): tsaD (A4SCN7; by sequence model)
- Chloroherpeton thalassium (strain ATCC 35110 / GB-78): tsaD (B3QYH8; by sequence model)
- Christiangramia forsetii (strain DSM 17595 / CGMCC 1.15422 / KT0803) (Gramella forsetii): tsaD (A0M1X3; by sequence model)
- Chromobacterium violaceum (strain ATCC 12472 / DSM 30191 / JCM 1249 / CCUG 213 / NBRC 12614 / NCIMB 9131 / NCTC 9757 / MK): tsaD (Q7NUE3; by sequence model)
- Chromohalobacter israelensis (strain ATCC BAA-138 / DSM 3043 / CIP 106854 / NCIMB 13768 / 1H11) (Chromohalobacter salexigens): tsaD (Q1QYX8; by sequence model)
- Citrobacter koseri (strain ATCC BAA-895 / CDC 4225-83 / SGSC4696): tsaD (A8APV4; by sequence model)
- Clostridioides difficile (strain 630) (Peptoclostridium difficile): tsaD (Q18CP0; by sequence model)
- Clostridium acetobutylicum (strain ATCC 824 / DSM 792 / JCM 1419 / IAM 19013 / LMG 5710 / NBRC 13948 / NRRL B-527 / VKM B-1787 / 2291 / W): tsaD (Q97KL6; by sequence model)
- Clostridium beijerinckii (strain ATCC 51743 / NCIMB 8052) (Clostridium acetobutylicum): tsaD (A6LQD5; by sequence model)
- Clostridium botulinum (strain 657 / Type Ba4): tsaD (C3KUS7; by sequence model)
- Clostridium botulinum (strain ATCC 19397 / Type A): tsaD (A7FYQ8; by sequence model)
- Clostridium botulinum (strain Eklund 17B / Type B): tsaD (B2TJK1; by sequence model)
- Clostridium botulinum (strain Hall / ATCC 3502 / NCTC 13319 / Type A): tsaD (A5I738; by sequence model)
- Clostridium botulinum (strain Kyoto / Type A2): tsaD (C1FLX0; by sequence model)
- Clostridium botulinum (strain Langeland / NCTC 10281 / Type F): tsaD (A7GIP8; by sequence model)
- Clostridium botulinum (strain Loch Maree / Type A3): tsaD (B1L1Z3; by sequence model)
- Clostridium botulinum (strain Okra / Type B1): tsaD (B1IFE9; by sequence model)
- Clostridium kluyveri (strain ATCC 8527 / DSM 555 / NBRC 12016 / NCIMB 10680 / K1): tsaD (A5N5B9; by sequence model)
- Clostridium kluyveri (strain NBRC 12016): tsaD (B9DYW7; by sequence model)
- Clostridium novyi (strain NT): tsaD (A0Q2U7; by sequence model)
- Clostridium perfringens (strain 13 / Type A): tsaD (Q8XI89; by sequence model)
- Clostridium perfringens (strain ATCC 13124 / DSM 756 / JCM 1290 / NCIMB 6125 / NCTC 8237 / Type A): tsaD (Q0TN80; by sequence model)
- Clostridium perfringens (strain SM101 / Type A): tsaD (Q0SQV5; by sequence model)
- Clostridium tetani (strain Massachusetts / E88): tsaD (Q891E7; by sequence model)
- Coccidioides immitis (strain RS) (Valley fever fungus): KAE1 (Q1E406; by sequence model)
- Colwellia psychrerythraea (strain 34H / ATCC BAA-681) (Vibrio psychroerythus): tsaD (Q47W35; by sequence model)
- Corynebacterium aurimucosum (strain ATCC 700975 / DSM 44827 / CIP 107346 / CN-1) (Corynebacterium nigricans): tsaD (C3PL61; by sequence model)
- Corynebacterium diphtheriae (strain ATCC 700971 / NCTC 13129 / Biotype gravis): tsaD (Q6NJ39; by sequence model)
- Corynebacterium efficiens (strain DSM 44549 / YS-314 / AJ 12310 / JCM 11189 / NBRC 100395): tsaD (Q8FS07; by sequence model)
- Corynebacterium glutamicum (strain ATCC 13032 / DSM 20300 / JCM 1318 / BCRC 11384 / CCUG 27702 / LMG 3730 / NBRC 12168 / NCIMB 10025 / NRRL B-2784 / 534): tsaD (Q8NSS4; by sequence model)
- Corynebacterium glutamicum (strain R): tsaD (A4QBT6; by sequence model)
- Coxiella burnetii (strain RSA 493 / Nine Mile phase I): tsaD (Q83C88; by sequence model)
- Crocosphaera subtropica (strain ATCC 51142 / BH68) (Cyanothece sp. (strain ATCC 51142)): tsaD (B1X058; by sequence model)
- Cronobacter sakazakii (strain ATCC BAA-894) (Enterobacter sakazakii): tsaD (A7MJU0; by sequence model)
- Cryptococcus deneoformans (strain B-3501A) (Cryptococcus neoformans var. neoformans serotype D): KAE1 (P0CQ15; by sequence model)
- Cryptococcus deneoformans (strain JEC21 / ATCC MYA-565) (Cryptococcus neoformans var. neoformans serotype D): KAE1 (P0CQ14; by sequence model)
- Cupriavidus metallidurans (strain ATCC 43123 / DSM 2839 / NBRC 102507 / CH34) (Ralstonia metallidurans): tsaD (Q1LK37; by sequence model)
- Cupriavidus necator (strain ATCC 17699 / DSM 428 / KCTC 22496 / NCIMB 10442 / H16 / Stanier 337) (Ralstonia eutropha): tsaD (Q0K862; by sequence model)
- Cupriavidus pinatubonensis (strain JMP 134 / LMG 1197) (Cupriavidus necator (strain JMP 134)): tsaD (Q474C0; by sequence model)
- Cupriavidus taiwanensis (strain DSM 17343 / BCRC 17206 / CCUG 44338 / CIP 107171 / LMG 19424 / R1) (Ralstonia taiwanensis (strain LMG 19424)): tsaD (B3R5H2; by sequence model)
- Cutibacterium acnes (strain DSM 16379 / KPA171202) (Propionibacterium acnes): tsaD (Q6A6V2; by sequence model)
- Cyanothece sp. (strain PCC 7425 / ATCC 29141): tsaD (B8HVK5; by sequence model)
- Cytophaga hutchinsonii (strain ATCC 33406 / DSM 1761 / CIP 103989 / NBRC 15051 / NCIMB 9469 / D465): tsaD (Q11TP2; by sequence model)
- Danio rerio (Zebrafish) (Brachydanio rerio): osgepl1 (Q32LQ3; by sequence model); osgep (Q5RHZ6; by sequence model)
- Debaryomyces hansenii (strain ATCC 36239 / CBS 767 / BCRC 21394 / JCM 1990 / NBRC 0083 / IGC 2968) (Yeast) (Torulaspora hansenii): KAE1 (Q6BNC5; by sequence model)
- Dechloromonas aromatica (strain RCB): tsaD (Q47IP4; by sequence model)
- Dehalococcoides mccartyi (strain ATCC BAA-2100 / JCM 16839 / KCTC 5957 / BAV1): tsaD (A5FPR2; by sequence model)
- Dehalococcoides mccartyi (strain ATCC BAA-2266 / KCTC 15142 / 195) (Dehalococcoides ethenogenes (strain 195)): tsaD (Q3Z6L5; by sequence model)
- Dehalococcoides mccartyi (strain CBDB1): tsaD (Q3ZYX0; by sequence model)
- Deinococcus geothermalis (strain DSM 11300 / CIP 105573 / AG-3a): tsaD (Q1IZH8; by sequence model)
- Desulfitobacterium hafniense (strain Y51): tsaD (Q24QC9; by sequence model)
- Desulforapulum autotrophicum (strain ATCC 43914 / DSM 3382 / VKM B-1955 / HRM2) (Desulfobacterium autotrophicum): tsaD (C0Q8X7; by sequence model)
- Desulfotalea psychrophila (strain LSv54 / DSM 12343): tsaD (Q6AL73; by sequence model)
- Desulfovibrio desulfuricans (strain ATCC 27774 / DSM 6949 / MB): tsaD (B8J025; by sequence model)
- Dichelobacter nodosus (strain VCS1703A): tsaD (A5EWZ5; by sequence model)
- Dictyoglomus thermophilum (strain ATCC 35947 / DSM 3960 / H-6-12): tsaD (B5YDS4; by sequence model)
- Dictyoglomus turgidum (strain DSM 6724 / Z-1310): tsaD (B8E1B4; by sequence model)
- Dictyostelium discoideum (Social amoeba): osgep (Q55GU1; by sequence model)
- Dinoroseobacter shibae (strain DSM 16493 / NCIMB 14021 / DFL 12): tsaD (A8LP83; by sequence model)
- Drosophila melanogaster (Fruit fly): Tcs3 (Q9VV41; by sequence model); Tcs4 (Q9VWD6; by sequence model)
- Ectopseudomonas mendocina (strain ymp) (Pseudomonas mendocina): tsaD (A4XZK6; by sequence model)
- Edwardsiella ictaluri (strain 93-146): tsaD (C5BHG1; by sequence model)
- Ehrlichia canis (strain Jake): tsaD (Q3YS67; by sequence model)
- Ehrlichia chaffeensis (strain ATCC CRL-10679 / Arkansas): tsaD (Q2GGH9; by sequence model)
- Ehrlichia ruminantium (strain Gardel): tsaD (Q5FGU3; by sequence model)
- Ehrlichia ruminantium (strain Welgevonden): tsaD (Q5HBC3; by sequence model)
- Ehrlichia sennetsu (strain ATCC VR-367 / Miyayama) (Neorickettsia sennetsu): tsaD (Q2GEG6; by sequence model)
- Encephalitozoon cuniculi (strain GB-M1) (Microsporidian parasite): KAE1 (Q8SQQ3; by sequence model)
- Endomicrobium trichonymphae: tsaD (B1GZV6; by sequence model)
- Enterobacter sp. (strain 638): tsaD (A4WEJ9; by sequence model)
- Enterococcus faecalis (strain ATCC 700802 / V583): tsaD (Q831N0; by sequence model)
- Eremothecium gossypii (strain ATCC 10895 / CBS 109.51 / FGSC 9923 / NRRL Y-1056) (Yeast) (Ashbya gossypii): KAE1 (Q758R9; by sequence model)
- Erwinia tasmaniensis (strain DSM 17950 / CFBP 7177 / CIP 109463 / NCPPB 4357 / Et1/99): tsaD (B2VGJ0; by sequence model)
- Erythrobacter litoralis (strain HTCC2594): tsaD (Q2N8R7; by sequence model)
- Escherichia coli (strain 55989 / EAEC): tsaD (B7LGZ9; by sequence model)
- Escherichia coli (strain ATCC 8739 / DSM 1576 / NBRC 3972 / NCIMB 8545 / WDCM 00012 / Crooks): tsaD (B1IRQ2; by sequence model)
- Escherichia coli (strain K12 / DH10B): tsaD (B1XG69; by sequence model)
- Escherichia coli (strain K12 / MC4100 / BW2952): tsaD (C4ZQY1; by sequence model)
- Escherichia coli (strain SE11): tsaD (B6I436; by sequence model)
- Escherichia coli (strain SMS-3-5 / SECEC): tsaD (B1LF56; by sequence model)
- Escherichia coli (strain UTI89 / UPEC): tsaD (Q1R6R7; by sequence model)
- Escherichia coli O127:H6 (strain E2348/69 / EPEC): tsaD (B7UIX2; by sequence model)
- Escherichia coli O139:H28 (strain E24377A / ETEC): tsaD (A7ZRU6; by sequence model)
- Escherichia coli O157:H7: tsaD (Q8XBK3; by sequence model)
- Escherichia coli O157:H7 (strain EC4115 / EHEC): tsaD (B5YRA4; by sequence model)
- Escherichia coli O17:K52:H18 (strain UMN026 / ExPEC): tsaD (B7ND53; by sequence model)
- Escherichia coli O1:K1 / APEC: tsaD (A1AFY6; by sequence model)
- Escherichia coli O45:K1 (strain S88 / ExPEC): tsaD (B7MB00; by sequence model)
- Escherichia coli O6:H1 (strain CFT073 / ATCC 700928 / UPEC): tsaD (Q8FDG6; by sequence model)
- Escherichia coli O6:K15:H31 (strain 536 / UPEC): tsaD (Q0TD42; by sequence model)

Enzyme classification: EC 2.3.1.234, N(6)-L-threonylcarbamoyladenine synthase
Gene Ontology function: GO:0061711 tRNA N(6)-L-threonylcarbamoyladenine synthase activity
Cross-references: MetaCyc RXN-14570
Rhea entry RHEA:37059. (part 1 of 3)
